MNXR142658: R group artificial flux

Reaction: 16 FADH2 (MNXM1105762) [side 1] + CoA (MNXM727276) [side 1] + 8 (9Z,12Z)-octadecadienoyl-CoA (MNXM735506) [side 2] = 16 FAD (MNXM1364149) [side 1] + 9 R group 4 Coenzyme A (MNXM162708) [side 2]
Not balanced or not checked. Transport between compartments.
Compounds:
- FADH2 (MNXM1105762; chebi:58307), C27H33N9O15P2, charge -2, SMILES CC1=CC2=C(C=C1C)N(C[C@H](O)[C@H](O)[C@H](O)COP(=O)([O-])OP(=O)([O-])OC[C@H]1O[C@@H](N3C=NC4=C3N=CN=C4N)[C@H](O)[C@@H]1O)C1=C(N2)C(=O)NC(=O)N1
- CoA (MNXM727276; chebi:57287), C21H32N7O16P3S, charge -4, SMILES CC(C)(COP(=O)([O-])OP(=O)([O-])OC[C@H]1O[C@@H](N2C=NC3=C2N=CN=C3N)[C@H](O)[C@@H]1OP(=O)([O-])[O-])[C@@H](O)C(=O)NCCC(=O)NCCS
- (9Z,12Z)-octadecadienoyl-CoA (MNXM735506; chebi:57383), C39H62N7O17P3S, charge -4, SMILES CCCCC/C=C\C/C=C\CCCCCCCC(=O)SCCNC(=O)CCNC(=O)[C@H](O)C(C)(C)COP(=O)([O-])OP(=O)([O-])OC[C@H]1O[C@@H](N2C=NC3=C2N=CN=C3N)[C@H](O)[C@@H]1OP(=O)([O-])[O-]
- FAD (MNXM1364149; chebi:57692), C27H33N9O15P2, charge 0, SMILES CC1=CC2=C(C=C1C)N(C[C@H](O)[C@H](O)[C@H](O)COP(=O)(O)OP(=O)(O)OC[C@H]1O[C@@H](N3C=NC4=C3N=CN=C4N)[C@H](O)[C@@H]1O)C1=NC(=O)NC(=O)C1=N2
- R group 4 Coenzyme A (MNXM162708; biggM:R4coa_cho)

The same reaction in each source database:
- BiGG ARTFR44_cho (R group artificial flux): 2 Flavin adenine dinucleotide oxidized [mitochondrion] + 1.125 R group 4 Coenzyme A [cytosol] = 0.125 Coenzyme A [mitochondrion] + 2 Flavin adenine dinucleotide reduced [mitochondrion] + Linoelaidyl coenzyme A [cytosol]
